Pathway figure: Expression of Wnt and TGF-Beta Pathway Components during Whole-Body Regeneration from Cell Aggregates in Demosponge Halisarca dujardinii
Paper: Expression of Wnt and TGF-Beta Pathway Components during Whole-Body Regeneration from Cell Aggregates in Demosponge Halisarca dujardinii. Ilya Borisenko, et al. Genes (Basel). 2021 Jun;12(6):944. PMC8235796, F1
Possible Homo sapiens genes, matched automatically to the figure's text: APC, GSK3B, TGFBR1, KL, CTNNB1, LRP6, LRP5

Caption: (a,b) β-catenin-dependent Wnt cascade. In the absence of a signal (ligand) in the intercellular space (the OFF state, (a), the cytoplasmic regions of the Frizzled are masked, and the sites at the C-end of the LRP5/6 are not phosphorylated (inactive receptors are shown in black). When the ligand binds to the receptors (ON state, activated receptors are shown in red; (b), Dishevelled binding sites are opened at the C-terminus of Frizzled and ICL3, due to which Dishevelled is attracted to the receptor. Dashed arrows show the interaction of Dishevelled domains with different parts of Frizzled. Due to the recruitment of bCDC to the receptor, GSK3b phosphorylates threonine and serine amino acid residues in the cytoplasmic part of LRP5/6 (dashed arrow). As a result, the bCDC molders and the beta-catenin is released into the cytoplasm. (c,d) TGF-beta signaling pathway. In the absence of mature TGF-beta dimers, constitutively active Type II receptors (active kinase domains are shown in red) are separated from the Type I receptors (c). When the TGF dimer binds, the Type I and Type II receptors are assembled into a complex, and a chain of sequential phosphorylation leads to the phosphorylation of R-SMAD. It forms a dimer with Co-SMAD and is translocated into a nucleus.
